PNRC2: innate immunity interactions
Curated in InnateDB. Organism: Homo sapiens.

- RORA interacts with PNRC2 (physical association). two hybrid, PMID 15604093